ethephon
Mus musculus, Comparative Toxicogenomics Database, MeSH C005073

Ethephon results in decreased activity of protein:
- Bche (PMID 9890196)
